A pathway curated in 743 organisms.

Sub-pathway: L-valine from pyruvate
Step 1 of 4:
- Acetolactate synthase small subunit (EC 2.2.1.6), 17 proteins: 2 pyruvate + H(+) = (2S)-2-acetolactate + CO2
- Acetolactate synthase large subunit (EC 2.2.1.6), 14 proteins: 2 pyruvate + H(+) = (2S)-2-acetolactate + CO2
- Acetolactate synthase 1, chloroplastic (EC 2.2.1.6), 4 proteins: 2 pyruvate + H(+) = (2S)-2-acetolactate + CO2
- Acetolactate synthase (EC 2.2.1.6), 4 proteins: 2 pyruvate + H(+) = (2S)-2-acetolactate + CO2
- Acetolactate synthase catalytic subunit, mitochondrial (EC 2.2.1.6), 3 proteins: 2 pyruvate + H(+) = (2S)-2-acetolactate + CO2; 2-oxobutanoate + pyruvate + H(+) = (S)-2-ethyl-2-hydroxy-3-oxobutanoate + CO2
- Acetolactate synthase, mitochondrial (EC 2.2.1.6), 3 proteins: 2 pyruvate + H(+) = (2S)-2-acetolactate + CO2
- Acetolactate synthase 2, chloroplastic (EC 2.2.1.6), 3 proteins: 2 pyruvate + H(+) = (2S)-2-acetolactate + CO2
- Acetolactate synthase isozyme 2 small subunit (EC 2.2.1.6), 3 proteins: 2 pyruvate + H(+) = (2S)-2-acetolactate + CO2
- Acetolactate synthase isozyme 1 small subunit (EC 2.2.1.6), 3 proteins: 2 pyruvate + H(+) = (2S)-2-acetolactate + CO2
- Probable acetolactate synthase small subunit (EC 2.2.1.6), 3 proteins: 2 pyruvate + H(+) = (2S)-2-acetolactate + CO2
- Acetolactate synthase small subunit, mitochondrial, 2 proteins
- Acetolactate synthase small subunit 1, chloroplastic, 2 proteins
- Acetolactate synthase large subunit IlvB1 (EC 2.2.1.6), 2 proteins: 2 pyruvate + H(+) = (2S)-2-acetolactate + CO2
- Acetolactate synthase large subunit IlvG (EC 2.2.1.6), 2 proteins: 2 pyruvate + H(+) = (2S)-2-acetolactate + CO2
- Putative acetolactate synthase small subunit (EC 2.2.1.6), 2 proteins: 2 pyruvate + H(+) = (2S)-2-acetolactate + CO2
- Acetolactate synthase isozyme 3 small subunit (EC 2.2.1.6), 2 proteins: 2 pyruvate + H(+) = (2S)-2-acetolactate + CO2
- Acetolactate synthase isozyme 3 large subunit (EC 2.2.1.6), 2 proteins: 2 pyruvate + H(+) = (2S)-2-acetolactate + CO2
- Probable acetolactate synthase large subunit (EC 2.2.1.6), 2 proteins: 2 pyruvate + H(+) = (2S)-2-acetolactate + CO2
- Acetolactate synthase small subunit 2, chloroplastic, 1 protein
- Acetolactate synthase, chloroplastic (EC 2.2.1.6), 1 protein: 2 pyruvate + H(+) = (2S)-2-acetolactate + CO2
- Probable acetolactate synthase small subunit, 1 protein
- Probable acetolactate synthase 2, chloroplastic (EC 2.2.1.6), 1 protein: 2 pyruvate + H(+) = (2S)-2-acetolactate + CO2
- Acetolactate synthase 3, chloroplastic (EC 2.2.1.6), 1 protein: 2 pyruvate + H(+) = (2S)-2-acetolactate + CO2
- Putative acetolactate synthase large subunit IlvB2 (EC 2.2.1.6), 1 protein: 2 pyruvate + H(+) = (2S)-2-acetolactate + CO2
- Putative acetolactate synthase large subunit IlvX (EC 2.2.1.6), 1 protein: 2 pyruvate + H(+) = (2S)-2-acetolactate + CO2
- Acetolactate synthase isozyme 1 large subunit (EC 2.2.1.6), 1 protein: 2 pyruvate + H(+) = (2S)-2-acetolactate + CO2
- Putative acetolactate synthase isozyme 2 large subunit, 1 protein
- Acetolactate synthase isozyme 2 large subunit (EC 2.2.1.6), 1 protein: 2 pyruvate + H(+) = (2S)-2-acetolactate + CO2
- Probable acetolactate synthase (EC 2.2.1.6), 1 protein: 2 pyruvate + H(+) = (2S)-2-acetolactate + CO2
Step 2 of 4:
- Ketol-acid reductoisomerase (NADP(+)) (EC 1.1.1.86), 618 proteins: (2R)-2,3-dihydroxy-3-methylbutanoate + NADP(+) = (2S)-2-acetolactate + NADPH + H(+); (2R,3R)-2,3-dihydroxy-3-methylpentanoate + NADP(+) = (S)-2-ethyl-2-hydroxy-3-oxobutanoate + NADPH + H(+)
- Ketol-acid reductoisomerase (NADP(+)) 1 (EC 1.1.1.86), 7 proteins: (2R)-2,3-dihydroxy-3-methylbutanoate + NADP(+) = (2S)-2-acetolactate + NADPH + H(+); (2R,3R)-2,3-dihydroxy-3-methylpentanoate + NADP(+) = (S)-2-ethyl-2-hydroxy-3-oxobutanoate + NADPH + H(+)
- Ketol-acid reductoisomerase (NADP(+)) 2 (EC 1.1.1.86), 7 proteins: (2R)-2,3-dihydroxy-3-methylbutanoate + NADP(+) = (2S)-2-acetolactate + NADPH + H(+); (2R,3R)-2,3-dihydroxy-3-methylpentanoate + NADP(+) = (S)-2-ethyl-2-hydroxy-3-oxobutanoate + NADPH + H(+)
- Ketol-acid reductoisomerase, chloroplastic (EC 1.1.1.86), 5 proteins: (2R)-2,3-dihydroxy-3-methylbutanoate + NADP(+) = (2S)-2-acetolactate + NADPH + H(+); (2R,3R)-2,3-dihydroxy-3-methylpentanoate + NADP(+) = (S)-2-ethyl-2-hydroxy-3-oxobutanoate + NADPH + H(+)
- Ketol-acid reductoisomerase (NAD(P)(+)) (EC 1.1.1.383), 5 proteins: (2R)-2,3-dihydroxy-3-methylbutanoate + NAD(+) = (2S)-2-acetolactate + NADH + H(+); (2R)-2,3-dihydroxy-3-methylbutanoate + NADP(+) = (2S)-2-acetolactate + NADPH + H(+)
- Ketol-acid reductoisomerase (NAD(+)) (EC 1.1.1.382), 3 proteins: (2R)-2,3-dihydroxy-3-methylbutanoate + NAD(+) = (2S)-2-acetolactate + NADH + H(+)
- Ketol-acid reductoisomerase, mitochondrial (EC 1.1.1.86), 2 proteins: (2R)-2,3-dihydroxy-3-methylbutanoate + NADP(+) = (2S)-2-acetolactate + NADPH + H(+); (2R,3R)-2,3-dihydroxy-3-methylpentanoate + NADP(+) = (S)-2-ethyl-2-hydroxy-3-oxobutanoate + NADPH + H(+)
- Probable ketol-acid reductoisomerase, mitochondrial (EC 1.1.1.86), 1 protein: (2R)-2,3-dihydroxy-3-methylbutanoate + NADP(+) = (2S)-2-acetolactate + NADPH + H(+); (2R,3R)-2,3-dihydroxy-3-methylpentanoate + NADP(+) = (S)-2-ethyl-2-hydroxy-3-oxobutanoate + NADPH + H(+)
- Putative ketol-acid reductoisomerase 2 (EC 1.1.1.86), 1 protein: (2R)-2,3-dihydroxy-3-methylbutanoate + NADP(+) = (2S)-2-acetolactate + NADPH + H(+); (2R,3R)-2,3-dihydroxy-3-methylpentanoate + NADP(+) = (S)-2-ethyl-2-hydroxy-3-oxobutanoate + NADPH + H(+)
- Putative ketol-acid reductoisomerase 3 (EC 1.1.1.86), 1 protein: (2R)-2,3-dihydroxy-3-methylbutanoate + NADP(+) = (2S)-2-acetolactate + NADPH + H(+); (2R,3R)-2,3-dihydroxy-3-methylpentanoate + NADP(+) = (S)-2-ethyl-2-hydroxy-3-oxobutanoate + NADPH + H(+)
Step 3 of 4:
- Dihydroxy-acid dehydratase (EC 4.2.1.9), 546 proteins: (2R)-2,3-dihydroxy-3-methylbutanoate = 3-methyl-2-oxobutanoate + H2O; (2R,3R)-2,3-dihydroxy-3-methylpentanoate = (S)-3-methyl-2-oxopentanoate + H2O
- Dihydroxy-acid dehydratase 1 (EC 4.2.1.9), 14 proteins: (2R)-2,3-dihydroxy-3-methylbutanoate = 3-methyl-2-oxobutanoate + H2O; (2R,3R)-2,3-dihydroxy-3-methylpentanoate = (S)-3-methyl-2-oxopentanoate + H2O
- Dihydroxy-acid dehydratase 2 (EC 4.2.1.9), 14 proteins: (2R)-2,3-dihydroxy-3-methylbutanoate = 3-methyl-2-oxobutanoate + H2O; (2R,3R)-2,3-dihydroxy-3-methylpentanoate = (S)-3-methyl-2-oxopentanoate + H2O
- Dihydroxy-acid dehydratase 3 (EC 4.2.1.9), 4 proteins: (2R)-2,3-dihydroxy-3-methylbutanoate = 3-methyl-2-oxobutanoate + H2O; (2R,3R)-2,3-dihydroxy-3-methylpentanoate = (S)-3-methyl-2-oxopentanoate + H2O
- Dihydroxy-acid dehydratase, mitochondrial (EC 4.2.1.9), 2 proteins: (2R)-2,3-dihydroxy-3-methylbutanoate = 3-methyl-2-oxobutanoate + H2O; (2R,3R)-2,3-dihydroxy-3-methylpentanoate = (S)-3-methyl-2-oxopentanoate + H2O
- Dihydroxy-acid dehydratase astD, mitochondrial (EC 4.2.1.9), 1 protein: (2R)-2,3-dihydroxy-3-methylbutanoate = 3-methyl-2-oxobutanoate + H2O; (2R,3R)-2,3-dihydroxy-3-methylpentanoate = (S)-3-methyl-2-oxopentanoate + H2O
- Dihydroxy-acid dehydratase, chloroplastic (EC 4.2.1.9), 1 protein: (2R)-2,3-dihydroxy-3-methylbutanoate = 3-methyl-2-oxobutanoate + H2O; (2R,3R)-2,3-dihydroxy-3-methylpentanoate = (S)-3-methyl-2-oxopentanoate + H2O
- Dihydroxy-acid dehydratase ilvC, mitochondrial (EC 4.2.1.9), 1 protein: (2R)-2,3-dihydroxy-3-methylbutanoate = 3-methyl-2-oxobutanoate + H2O; (2R,3R)-2,3-dihydroxy-3-methylpentanoate = (S)-3-methyl-2-oxopentanoate + H2O
- Dihydroxy-acid dehydratase pbrD, mitochondrial (EC 4.2.1.9), 1 protein: (2R)-2,3-dihydroxy-3-methylbutanoate = 3-methyl-2-oxobutanoate + H2O; (2R,3R)-2,3-dihydroxy-3-methylpentanoate = (S)-3-methyl-2-oxopentanoate + H2O
Step 4 of 4:
- Probable branched-chain-amino-acid aminotransferase (EC 2.6.1.42), 18 proteins: L-leucine + 2-oxoglutarate = 4-methyl-2-oxopentanoate + L-glutamate; L-isoleucine + 2-oxoglutarate = (S)-3-methyl-2-oxopentanoate + L-glutamate; L-valine + 2-oxoglutarate = 3-methyl-2-oxobutanoate + L-glutamate
- Branched-chain-amino-acid aminotransferase (EC 2.6.1.42), 12 proteins: L-leucine + 2-oxoglutarate = 4-methyl-2-oxopentanoate + L-glutamate; L-isoleucine + 2-oxoglutarate = (S)-3-methyl-2-oxopentanoate + L-glutamate; L-valine + 2-oxoglutarate = 3-methyl-2-oxobutanoate + L-glutamate
- Putative branched-chain-amino-acid aminotransferase (EC 2.6.1.42), 3 proteins: L-leucine + 2-oxoglutarate = 4-methyl-2-oxopentanoate + L-glutamate; L-isoleucine + 2-oxoglutarate = (S)-3-methyl-2-oxopentanoate + L-glutamate; L-valine + 2-oxoglutarate = 3-methyl-2-oxobutanoate + L-glutamate
- Branched-chain-amino-acid aminotransferase, mitochondrial (EC 2.6.1.42), 1 protein: L-leucine + 2-oxoglutarate = 4-methyl-2-oxopentanoate + L-glutamate; L-isoleucine + 2-oxoglutarate = (S)-3-methyl-2-oxopentanoate + L-glutamate; L-valine + 2-oxoglutarate = 3-methyl-2-oxobutanoate + L-glutamate; a 2-oxocarboxylate + L-methionine = 4-methylsulfanyl-2-oxobutanoate + an L-alpha-amino acid
- Branched-chain-amino-acid aminotransferase, cytosolic (EC 2.6.1.42), 1 protein: L-leucine + 2-oxoglutarate = 4-methyl-2-oxopentanoate + L-glutamate; L-isoleucine + 2-oxoglutarate = (S)-3-methyl-2-oxopentanoate + L-glutamate; L-valine + 2-oxoglutarate = 3-methyl-2-oxobutanoate + L-glutamate; a 2-oxocarboxylate + L-methionine = 4-methylsulfanyl-2-oxobutanoate + an L-alpha-amino acid
- Branched-chain amino acid aminotransferase 1, mitochondrial (EC 2.6.1.42), 1 protein: L-isoleucine + 2-oxoglutarate = (S)-3-methyl-2-oxopentanoate + L-glutamate; L-leucine + 2-oxoglutarate = 4-methyl-2-oxopentanoate + L-glutamate; L-valine + 2-oxoglutarate = 3-methyl-2-oxobutanoate + L-glutamate
- Branched-chain amino acid aminotransferase 2, chloroplastic (EC 2.6.1.42), 1 protein: L-isoleucine + 2-oxoglutarate = (S)-3-methyl-2-oxopentanoate + L-glutamate; L-leucine + 2-oxoglutarate = 4-methyl-2-oxopentanoate + L-glutamate; L-valine + 2-oxoglutarate = 3-methyl-2-oxobutanoate + L-glutamate
- Branched-chain-amino-acid aminotransferase 2, chloroplastic (EC 2.6.1.42), 1 protein: L-leucine + 2-oxoglutarate = 4-methyl-2-oxopentanoate + L-glutamate; L-isoleucine + 2-oxoglutarate = (S)-3-methyl-2-oxopentanoate + L-glutamate; L-valine + 2-oxoglutarate = 3-methyl-2-oxobutanoate + L-glutamate
- Branched-chain-amino-acid aminotransferase 3, chloroplastic (EC 2.6.1.42, 2.6.1.88), 1 protein: L-leucine + 2-oxoglutarate = 4-methyl-2-oxopentanoate + L-glutamate; L-isoleucine + 2-oxoglutarate = (S)-3-methyl-2-oxopentanoate + L-glutamate; L-valine + 2-oxoglutarate = 3-methyl-2-oxobutanoate + L-glutamate; a 2-oxocarboxylate + L-methionine = 4-methylsulfanyl-2-oxobutanoate + an L-alpha-amino acid
- Branched-chain-amino-acid aminotransferase 5, chloroplastic (EC 2.6.1.42), 1 protein: L-leucine + 2-oxoglutarate = 4-methyl-2-oxopentanoate + L-glutamate; L-isoleucine + 2-oxoglutarate = (S)-3-methyl-2-oxopentanoate + L-glutamate; L-valine + 2-oxoglutarate = 3-methyl-2-oxobutanoate + L-glutamate
- Branched-chain-amino-acid aminotransferase 6 (EC 2.6.1.42), 1 protein: L-leucine + 2-oxoglutarate = 4-methyl-2-oxopentanoate + L-glutamate; L-isoleucine + 2-oxoglutarate = (S)-3-methyl-2-oxopentanoate + L-glutamate; L-valine + 2-oxoglutarate = 3-methyl-2-oxobutanoate + L-glutamate
- Branched-chain-amino-acid transaminase 1 (EC 2.6.1.42), 1 protein: L-leucine + 2-oxoglutarate = 4-methyl-2-oxopentanoate + L-glutamate; L-isoleucine + 2-oxoglutarate = (S)-3-methyl-2-oxopentanoate + L-glutamate; L-valine + 2-oxoglutarate = 3-methyl-2-oxobutanoate + L-glutamate
- Branched-chain-amino-acid aminotransferase 2 (EC 2.6.1.42), 1 protein: L-leucine + 2-oxoglutarate = 4-methyl-2-oxopentanoate + L-glutamate; L-isoleucine + 2-oxoglutarate = (S)-3-methyl-2-oxopentanoate + L-glutamate; L-valine + 2-oxoglutarate = 3-methyl-2-oxobutanoate + L-glutamate

Pathway: L-valine biosynthesis (amino-acid biosynthesis).
